# 2-Oxoadipate + Thiamin diphosphate <=> 4-Carboxy-1-hydroxybutyryl-ThPP + CO2
KEGG reaction R13166

## Equation
2-Oxoadipate + Thiamin diphosphate <=> 4-Carboxy-1-hydroxybutyryl-ThPP + CO2

## Compounds
  CO2 (C00011, CO2)
  Thiamin diphosphate (C00068, C12H19N4O7P2S)
  2-Oxoadipate (C00322, C6H8O5)
  4-Carboxy-1-hydroxybutyryl-ThPP (C22667, C17H27N4O10P2S)

## Substrate-product pairs
  Thiamin diphosphate / 4-Carboxy-1-hydroxybutyryl-ThPP (RC00027)
  2-Oxoadipate / 4-Carboxy-1-hydroxybutyryl-ThPP (RC02743)

## Pathways
  Lysine degradation (map00310)
  Lipoic acid metabolism (map00785)

## Modules
  Lysine degradation, lysine => saccharopine => acetoacetyl-CoA (M00032)

## Enzymes
  (EC 1.2.4.-)

## Orthologs
  2-oxoadipate dehydrogenase E1 component (DHKTD1, K15791): human DHTKD1

## Comment
  2-oxoadipate dehydrogenase complex: 2-oxoadipate dehydrogenase (see R01940)
  TPP-dependent enzymatic reaction (see R13166+R13167)
  subsequently R13167

## References
  Nemeria NS et al. The mitochondrial 2-oxoadipate and 2-oxoglutarate dehydrogenase complexes share their E2 and E3 components for their function and both generate reactive oxygen species. Free Radic Biol Med 115:136-145 (2018) PMID:29191460
